MNXR175758: RXN-1022.c

Reaction: Alkanes (MNXM491185) = Secondary-Alcohols (MNXM681350)
Not balanced or not checked.
Compounds:
- Alkanes (MNXM491185; seedM:cpd22334), CH3*, charge 0, SMILES [*]C([H])([H])[H]
- Secondary-Alcohols (MNXM681350; seedM:cpd28169), C3H6O*2, charge 0, SMILES [*]CC(O)C[*]

The same reaction in each source database:
- ModelSEED rxn20883 (RXN-1022.c): Alkanes = Secondary-Alcohols
- ModelSEED rxn20884 (RXN-1022.r): Alkanes = Secondary-Alcohols
